FLVCR1-DT
Organism: Homo sapiens
Identifier: Q8TAF5
Protein name: Putative uncharacterized protein LQK1

Regulation collected from pathway and interaction resources:
1. AR (Androgen receptor) regulates transcription of FLVCR1-DT [HTRIdb; PMID 20610535]